Organism: Arabidopsis thaliana
Source: iPTMnet
Note: the organism is that of the substrates

Substrates (phosphorylation sites) (1):
- ACS5 (ACC synthase 5): T463 (RLIMS-P); PMID 25464840

Enzyme: CKL1
